mgaa (ZFIN:ZDB-GENE-030603-1)
Organism: Danio rerio
Type: Gene Ontology causal activity model

Annotated activities:
- mgaa acts causally upstream of or within liver development [mutant phenotype: PMID 20044811]
- mgaa acts causally upstream of or within positive regulation of BMP signaling pathway [mutant phenotype: PMID 24525188]
- mgaa acts causally upstream of or within determination of ventral identity [genetic interaction: PMID 24525188]
- mgaa acts causally upstream of or within heart looping [genetic interaction: PMID 20044811]
- mgaa acts causally upstream of or within digestive tract development [mutant phenotype: PMID 20044811]
- mgaa acts causally upstream of or within brain morphogenesis [mutant phenotype: PMID 20044811]
- mgaa acts causally upstream of or within pancreas development [mutant phenotype: PMID 20044811]
- mgaa has protein binding; input max; input smad4a [physical interaction: PMID 24525188]
Other statements:
- mgaa (contributes to transcription cis-regulatory region binding) [direct assay: PMID 24525188]
- mgaa (part of SMAD protein complex) [physical interaction: PMID 24525188]